Organism: Homo sapiens
Source: Ramilowski location, location

Members (312):
ACAN, ADAMTS1, ADAMTS10, ADAMTS12, ADAMTS14, ADAMTS15, ADAMTS16, ADAMTS17, ADAMTS18, ADAMTS19, ADAMTS2, ADAMTS20, ADAMTS3, ADAMTS4, ADAMTS5, ADAMTS6, ADAMTS7, ADAMTS8, ADAMTS9, ADAMTSL1, ADAMTSL3, ADAMTSL4, ADGRE3, ADGRE5, AGRN, AMBN, AMELX, AMELY, AMY2A, ANG, ANGPTL4, ANXA2, AOC1, ASPN, BCAN, BGN, BMP1, BMP4, BTC, BTD, C6orf15, CALR, CCDC80, CCN2, CETP, CFI, CHAD, CHADL, CHI3L1, CHL1
CILP, CILP2, CLCA1, COCH, COL10A1, COL11A1, COL11A2, COL12A1, COL14A1, COL15A1, COL16A1, COL17A1, COL18A1, COL19A1, COL1A1, COL1A2, COL20A1, COL21A1, COL22A1, COL24A1, COL26A1, COL27A1, COL28A1, COL2A1, COL3A1, COL4A1, COL4A2, COL4A3, COL4A4, COL4A5, COL4A6, COL5A1, COL5A2, COL5A3, COL6A1, COL6A2, COL6A3, COL6A5, COL6A6, COL7A1, COL8A1, COL8A2, COL9A1, COL9A2, COL9A3, COMP, CPA6, CPN1, CPZ, CRTAC1
CRTAP, CSF1, CTHRC1, CTRB1, CTRB2, CTSD, DAG1, DCN, DMP1, DPT, DSPP, ECM1, ECM2, EFEMP1, EGFL6, EGFLAM, ELN, EMID1, EMILIN1, EMILIN2, EMILIN3, ENAM, ENOX1, ENOX2, EPYC, EREG, F2, F8, FBLN1, FBLN2, FBLN7, FBN1, FBN2, FBN3, FGF6, FGFBP1, FGFBP2, FMOD, FN1, FREM1, FREM3, GFOD2, GGH, GPC1, HAPLN1, HAPLN2, HAPLN3, HAPLN4, HBEGF, HMCN1
HMCN2, HPSE2, HSPG2, IGFALS, IL15RA, JAM3, KAZALD1, KERA, KLK14, KNG1, LAD1, LAMA1, LAMA2, LAMA3, LAMA4, LAMA5, LAMB1, LAMB2, LAMB3, LAMB4, LAMC1, LAMC2, LAMC3, LGALS1, LGALS3BP, LOX, LOXL1, LOXL2, LOXL3, LOXL4, LPO, LTBP4, LUM, LY86, LY96, MAMDC2, MATN1, MEPE, MFAP1, MFAP2, MFAP4, MFAP5, MMP1, MMP10, MMP11, MMP12, MMP13, MMP16, MMP17, MMP19
MMP2, MMP20, MMP24, MMP25, MMP26, MMP27, MMP28, MMP3, MMP7, MMP8, MMP9, MMRN2, MUC16, NID1, NID2, NPNT, NTN1, NTN3, NTN4, NYX, OGN, OLFM4, OMD, OPTC, OTOA, OTOP1, P3H1, PLA2G7, PLAT, PODN, PODNL1, PON1, POSTN, PRELP, PRSS1, PRSS2, PRSS36, PRSS8, PXDN, QSOX1, RBP3, RELN, RPTN, SBSPON, SERPINA1, SERPINA5, SERPINB2, SERPINB5, SERPINC1, SERPINE2
SFTPA1, SFTPA2, SFTPB, SFTPC, SFTPD, SMOC1, SMOC2, SOD3, SOST, SPARC, SPARCL1, SPOCK1, SPOCK2, SPOCK3, SPON1, SPON2, SRGN, TECTA, TECTB, TFF3, TGFA, TGFB1, TGFBI, TGFBR3, THSD4, TIMP3, TINAG, TNC, TNN, TNR, TNXB, UCMA, VCAN, VIT, VTN, VWA1, VWC2, VWF, WNT1, WNT10A, WNT10B, WNT11, WNT16, WNT2, WNT2B, WNT3, WNT3A, WNT4, WNT5A, WNT5B
WNT6, WNT7A, WNT7B, WNT8A, WNT8B, WNT9A, WNT9B, ZG16, ZP1, ZP2, ZP3, ZP4

Category: extracellular space